acyl carrier protein activation

Organisms with evidence: Bacillus subtilis, Escherichia coli str. K-12 substr. MG1655, Homo sapiens
Source: MetaCyc

Identifier: PWY-6012-1
Synonyms: [acp] metabolism; ACP metabolism; ACP activation
Pathway class: Protein Modification
Expected taxonomic range: Bacteria; Archaea; Eukaryota

Reactions in order:
1. all apo-acyl carrier proteins + coenzyme A => adenosine 3',5'-bisphosphate + all holo-acyl carrier proteins + H+ (EC 2.7.8.7; HOLO-ACP-SYNTH-RXN)
   enzyme: CoA:apo-[acyl-carrier protein]-pantetheinephosphotransferase [Bacillus subtilis], encoded by sfp (BSU03570)
   enzyme: holo-[acyl-carrier-protein] synthase [Escherichia coli], encoded by acpS (b2563); cofactors: Mg2+; inhibited by potassium chloride, ammonium sulfate, acyl carrier protein; located in cytosol
   enzyme: holo-[acyl carrier protein] synthase [Escherichia coli], encoded by acpT (b3475); located in cytosol
   enzyme: 4'-phosphopantetheinyl transferase [Homo sapiens], encoded by AASDHPPT (CGI-80); located in cytosol

Genes (4): sfp, acpS, acpT, AASDHPPT
